1-Pyrroline-2-carboxylate (cpd02235) in ModelSEED biochemistry

formula C5H6NO2, charge -1, mass 112.0; SMILES O=C([O-])C1=NCCC1; InChIKey RHTAIKJZSXNELN-UHFFFAOYSA-M

Synonyms: 1-Pyrroline 2-carboxylate; 1-Pyrroline-2-carboxylic acid; 1-pyrroline 2-carboxylate; 1-pyrroline-2-carboxylic acid; 3,4-dihydro-2H-pyrrolium-5-carboxylate; 4,5-dihydro-3H-pyrrole-2-carboxylate; delta-(1)-pyrroline 2-carboxylate; delta1-Pyrroline 2-carboxylate

KEGG C03564; MetaCyc 1-PYROLINE-2-CARBOXYLATE, DELTA1-PYRROLINE_2-CARBOXYLATE; ChEBI 39785; BiGG 1p2cbxl

Formed in:
- NAD + L-Proline <=> NADH + 2 H+ + 1-Pyrroline-2-carboxylate (rxn00928, EC 1.5.1.1)
- NADP + L-Proline <=> NADPH + 2 H+ + 1-Pyrroline-2-carboxylate (rxn00930, EC 1.5.1.1, 1.5.1.21)
- O2 + D-Proline => H2O2 + H+ + 1-Pyrroline-2-carboxylate (rxn02071, EC 1.4.3.3)
- 2-Oxo-5-aminovalerate => H2O + H+ + 1-Pyrroline-2-carboxylate (rxn02326)
- trans-L-3-Hydroxyproline => H2O + H+ + 1-Pyrroline-2-carboxylate (rxn03037, EC 4.2.1.77)
- D-Proline + A <=> 1-Pyrroline-2-carboxylate + AH2 (rxn16338, EC 1.5.99.13)
- L-Proline + NAD-P-OR-NOP <=> 2 H+ + 1-Pyrroline-2-carboxylate + NADH-P-OR-NOP (rxn20646, EC 1.5.1.1, 1.5.1.49)
- D-Proline + Acceptor <=> H+ + 1-Pyrroline-2-carboxylate + Donor-H2 (rxn21469, EC 1.5.99.13)
- D-Proline + Ubiquinones <=> H+ + 1-Pyrroline-2-carboxylate + Ubiquinols (rxn21478, EC 1.4.5.-)
- D-Proline + Ubiquinone-8 => H+ + 1-Pyrroline-2-carboxylate + Ubiquinol-8 (rxn37041, EC 1.4.5.-)
- D-Proline + Ubiquinone-9 => H+ + 1-Pyrroline-2-carboxylate + ubiquinol(9) (rxn37042, EC 1.4.5.-)
- D-Proline + Ubidecarenone => H+ + 1-Pyrroline-2-carboxylate + ubiquinol(10) (rxn37043, EC 1.4.5.-)
- cis-3-Hydroxy-L-proline => H2O + H+ + 1-Pyrroline-2-carboxylate (rxn44971, EC 4.2.1.171)
- D-Proline + Sulfur-Acceptors <=> 3 H+ + 1-Pyrroline-2-carboxylate + Donor-H2 (rxn49783)